cdh4 (ZFIN:ZDB-GENE-991207-1)
Organism: Danio rerio
Type: Gene Ontology causal activity model

Annotated activities:
- cdh4 acts causally upstream of or within camera-type eye morphogenesis [PMID 15918170]
- cdh4 acts causally upstream of or within retina morphogenesis in camera-type eye [PMID 17070801]
- cdh4 acts causally upstream of or within regulation of eye photoreceptor cell development [PMID 17070801]
- cdh4 acts causally upstream of or within cranial nerve development [PMID 17279575]
- cdh4 acts causally upstream of or within lateral line system development [PMID 17279575]